NAD
Sus scrofa, Comparative Toxicogenomics Database, MeSH D009243

Interactions in context:
- NAD promotes the reaction [Hydrogen Peroxide results in decreased activity of ALDH7A1 protein] (PMID 21296058)
